glutathione disulfide (Saccharomyces cerevisiae): relations recorded in KEGG
These relations were computed from reaction records, so a cited paper may support only one of the underlying steps.

glutathione disulfide is produced from hydrogen peroxide [PMID 807573, 3457020, 3619451, 3693360, 8428933, 9639555 and 7 more].
glutathione disulfide is used to produce glutathione [PMID 947404, 14086726, 18638483].